YrdX2 - Rhizobiales
Rhizobiales, RegPrecise 3

Regulator family: GntR/MocR
Regulator type: Transcription factor
Genomes: Rhizobium sp. NGR234 (1 genes); Xanthobacter autotrophicus Py2 (5 genes); Sinorhizobium meliloti 1021 (1 genes)
Most common sites: ATGCATACAAT-(6)-AGTGTATGTTA, GTTCATACAGG-(7)-TTTGTATGCAT, TTGCGTACAAT-(7)-ATTGTATGGCT, ACGCATACAAT-(6)-ATTGTATGCGT, ATGCATACAAT-(8)-CTTGTATGGTT

Regulated gene orthologs, most conserved first:
- COG5349 (conserved hypothetical protein in cyt c oxidase gene clusters): 3 of 3 genomes (NGR_c19900, Xaut_0415, SMc01488)
- COG1171 (IlvA) (Threonine dehydratase, Pyridoxal-5'-phosphate-dependent enzyme): 1 of 3 genomes (Xaut_1506)
- COG251 (TdcF) (Endoribonuclease L-PSP): 1 of 3 genomes (Xaut_1504)
